Retinal guanylyl cyclase 1 (gene GUCY2D, UniProt P55203, BMDBP01125)

Organism: Bos taurus
Type: enzyme
EC: 4.6.1.2
General function: Signal transduction mechanisms
Specific function: Probably plays a specific functional role in the rods and/or cones of photoreceptors. It may be the enzyme involved in the resynthesis of cGMP required for recovery of the dark state after phototransduction.

Associated metabolites:
Pyrophosphate; Cyclic GMP